One subsystem of OptFlux repository model iCAC490, a genome-scale metabolic model of Clostridium acetobutylicum ATCC 824: 45 reactions and 16 genes.

1. ATP:UDP phosphotransferase, EC 2.7.4.6
   ATP + UDP ⇌ ADP + UTP  (cytoplasm)
   Genes: Unassigned

2. UTP:cytidine 5'-phosphotransferase, EC 2.7.1.48
   UTP + Cytidine ⇌ UDP + CMP + 0.85 H+  (cytoplasm)
   Genes: CAC0672

3. UTP:L-glutamine amido-ligase (ADP-forming), EC 6.3.4.2
   H2O + ATP + L-Glutamine + UTP → ADP + Orthophosphate + L-Glutamate + CTP + 1.53 H+  (cytoplasm)
   Genes: CAC2892

4. CTP aminohydrolase, EC 3.5.4.13
   H2O + CTP + 0.99 H+ → NH3 + UTP  (cytoplasm)
   Genes: CAC0025

5. UTP:uridine 5'-phosphotransferase, EC 2.7.1.48
   UTP + Uridine ⇌ UDP + 0.85 H+ + UMP  (cytoplasm)
   Genes: CAC0672

6. ATP:UMP phosphotransferase, EC 2.7.4.4, 2.7.4.14, 2.7.4.22
   ATP + 0.57 H+ + UMP ⇌ ADP + UDP  (cytoplasm)
   Genes: CAC1848

7. UMP:diphosphate phospho-alpha-D-ribosyltransferase, EC 2.4.2.9
   Uracil + 5-Phospho-alpha-D-ribose 1-diphosphate ⇌ Diphosphate + 0.37 H+ + UMP  (cytoplasm)
   Genes: CAC2113|CAC2879

8. GTP:uridine 5'-phosphotransferase, EC 2.7.1.48
   GTP + Uridine ⇌ GDP + 0.85 H+ + UMP  (cytoplasm)
   Genes: CAC0672

9. dATP:uridine 5'-phosphotransferase, EC 2.7.1.48
   dATP + Uridine ⇌ 0.84 H+ + UMP + dADP  (cytoplasm)
   Genes: CAC0672

10. dGTP:uridine 5'-phosphotransferase, EC 2.7.1.48
   dGTP + Uridine ⇌ 0.85 H+ + UMP + dGDP  (cytoplasm)
   Genes: CAC0672

11. dTTP:uridine 5'-phosphotransferase, EC 2.7.1.48
   Uridine + dTTP ⇌ 0.85 H+ + UMP + dTDP  (cytoplasm)
   Genes: CAC0672

12. dCTP:uridine 5'-phosphotransferase, EC 2.7.1.48
   Uridine + dCTP ⇌ 0.85 H+ + UMP + dCDP  (cytoplasm)
   Genes: CAC0672

13. ATP:dCDP phosphotransferase, EC 2.7.4.6
   ATP + dCDP → ADP + dCTP  (cytoplasm)
   Genes: Unassigned

14. dCTP aminohydrolase, EC 3.5.4.13
   H2O + 0.99 H+ + dCTP → NH3 + dUTP  (cytoplasm)
   Genes: CAC0025

15. dUTP nucleotidohydrolase, EC 3.6.1.19, 3.6.1.23
   H2O + dUTP → Diphosphate + 1.22 H+ + dUMP  (cytoplasm)
   Genes: CAC1210|CAC1425

16. ATP:deoxyuridine 5'-phosphotransferase, EC 2.7.1.21
   ATP + Deoxyuridine ⇌ ADP + 0.84 H+ + dUMP  (cytoplasm)
   Genes: CAC2887

17. dUTP:uridine 5'-phosphotransferase, EC 2.7.1.48
   Uridine + dUTP → 0.85 H+ + UMP + dUDP  (cytoplasm)
   Genes: CAC0672

18. dUTP:cytidine 5'-phosphotransferase, EC 2.7.1.48
   dUTP + Cytidine → CMP + 0.85 H+ + dUDP  (cytoplasm)
   Genes: CAC0672

19. dCTP:cytidine 5'-phosphotransferase, EC 2.7.1.48
   dCTP + Cytidine ⇌ CMP + 0.85 H+ + dCDP  (cytoplasm)
   Genes: CAC0672

20. ATP:dTDP phosphotransferase, EC 2.7.4.6
   ATP + dTDP → ADP + dTTP  (cytoplasm)
   Genes: Unassigned

21. dTTP:cytidine 5'-phosphotransferase, EC 2.7.1.48
   dTTP + Cytidine ⇌ CMP + 0.85 H+ + dTDP  (cytoplasm)
   Genes: CAC0672

22. ATP:dTMP phosphotransferase, EC 2.7.4.9, 2.7.4.12
   ATP + 0.57 H+ + dTMP ⇌ ADP + dTDP  (cytoplasm)
   Genes: Unassigned

23. dGTP:cytidine 5'-phosphotransferase, EC 2.7.1.48
   dGTP + Cytidine ⇌ CMP + 0.85 H+ + dGDP  (cytoplasm)
   Genes: CAC0672

24. dATP:cytidine 5'-phosphotransferase, EC 2.7.1.48
   dATP + Cytidine ⇌ CMP + 0.84 H+ + dADP  (cytoplasm)
   Genes: CAC0672

25. 2'-Deoxyuridine 5'-triphosphate:oxydized-thioredoxin, EC 1.17.4.2
   UTP + Thioredoxin → H2O + Thioredoxin disulfide + dUTP  (cytoplasm)
   Genes: CAC0480|CAC1209

26. NADPH:oxidized-thioredoxin oxidoreductase, EC 1.8.1.9
   NADPH + H+ + Thioredoxin disulfide → NADP+ + Thioredoxin  (cytoplasm)
   Genes: CAC0869

27. 2'-Deoxyuridine 5'-triphosphate:oxydized-thioredoxin, EC 1.17.4.2
   CTP + Thioredoxin → H2O + Thioredoxin disulfide + dCTP  (cytoplasm)
   Genes: CAC0480|CAC1209

28. ATP:CDP phosphotransferase, EC 2.7.4.6
   ATP + CDP ⇌ ADP + CTP  (cytoplasm)
   Genes: Unassigned

29. ATP:CMP phosphotransferase, EC 2.7.4.14
   ATP + CMP + 0.57 H+ ⇌ ADP + CDP  (cytoplasm)
   Genes: CAC1848

30. ATP:cytidine 5'-phosphotransferase, EC 2.7.1.48
   ATP + Cytidine ⇌ ADP + CMP + 0.84 H+  (cytoplasm)
   Genes: CAC0672

31. GTP:cytidine 5'-phosphotransferase, EC 2.7.1.48
   GTP + Cytidine ⇌ GDP + CMP + 0.85 H+  (cytoplasm)
   Genes: CAC0672

32. orotidine-5'-phosphate carboxy-lyase (UMP-forming), EC 4.1.1.23
   0.96 H+ + Orotidine 5'-phosphate → CO2 + UMP  (cytoplasm)
   Genes: CAC2652

33. ATP:thymidine 5'-phosphotransferase, EC 2.7.1.21
   ADP + 0.84 H+ + dTMP ⇌ ATP + Thymidine  (cytoplasm)
   Genes: CAC2887

34. thymidine:phosphate deoxy-alpha-D-ribosyltransferase, EC 2.4.2.4
   Orthophosphate + Thymidine ⇌ 0.26 H+ + Thymine + 2-Deoxy-D-ribose 1-phosphate  (cytoplasm)
   Genes: Unassigned

35. NaN
   Orthophosphate + Deoxyuridine ⇌ 0.26 H+ + Uracil + 2-Deoxy-D-ribose 1-phosphate  (cytoplasm)
   Genes: Unassigned

36. dCMP aminohydrolase, EC 3.5.4.12
   H2O + 0.98 H+ + dCMP → NH3 + dUMP  (cytoplasm)
   Genes: CAC2876

37. 2'-Deoxycytidine 5'-monophosphate phosphohydrolase, EC 3.1.3.5
   H2O + 0.32 H+ + dCMP → Orthophosphate + Deoxycytidine  (cytoplasm)
   Genes: Unassigned

38. Deoxycytidine aminohydrolase, EC 3.5.4.5, 3.5.4.14
   H2O + 0.98 H+ + Deoxycytidine → NH3 + Deoxyuridine  (cytoplasm)
   Genes: CAC1544|CAC2609

39. (S)-dihydroorotate:NAD+ oxidoreductase, EC 1.3.1.14, 1.3.99.11
   NAD+ + (S)-Dihydroorotate ⇌ NADH + 0.98 H+ + Orotate  (cytoplasm)
   Genes: Unassigned

40. Orotidine-5'-phosphate:diphosphate, EC 2.4.2.10
   Diphosphate + 0.34 H+ + Orotidine 5'-phosphate ⇌ 5-Phospho-alpha-D-ribose 1-diphosphate + Orotate  (cytoplasm)
   Genes: CAC0027

41. Cytidine aminohydrolase, EC 3.5.4.5
   H2O + 0.98 H+ + Cytidine → NH3 + Uridine  (cytoplasm)
   Genes: CAC1544|CAC2609

42. ATP:uridine 5'-phosphotransferase, EC 2.7.1.48
   ATP + Uridine → ADP + 0.84 H+ + UMP  (cytoplasm)
   Genes: CAC0672

43. (S)-dihydroorotate amidohydrolase, EC 3.5.2.3
   H2O + (S)-Dihydroorotate ⇌ 0.97 H+ + N-Carbamoyl-L-aspartate  (cytoplasm)
   Genes: CAC0519

44. Cytidine:orthophosphate alpha-D-ribosyltransferase, EC 2.4.2.2
   Orthophosphate + Cytidine ⇌ 0.32 H+ + Cytosine + alpha-D-Ribose 1-phosphate  (cytoplasm)
   Genes: CAC1546

45. Cytosine aminohydrolase, EC 3.5.4.1
   H2O + 0.98 H+ + Cytosine → NH3 + Uracil  (cytoplasm)
   Genes: Unassigned

Genes: Unassigned, CAC1848, CAC0672, CAC0025, CAC2892, CAC2652, CAC2113|CAC2879, CAC2887, CAC2876, CAC0027, CAC1544|CAC2609, CAC0519, CAC0869, CAC0480|CAC1209, CAC1210|CAC1425, CAC1546

Subsystem: Pyrimidine metabolism